Reaction: 2 Reduced acceptor + a carotenoid chi-end derivative = a carotenoid beta-end derivative + 2 Acceptor
Not balanced or not checked.
Compounds:
- Reduced acceptor (MNXM1102419; keggC:C00030)
- a carotenoid chi-end derivative (MNXM742262; chebi:139130), C19H23*, charge 0, SMILES [*]/C=C(C)/C=C/C=C(C)/C=C/C1=CC=C(C)C(C)=C1C
- a carotenoid beta-end derivative (MNXM742260; chebi:139120), C19H27*, charge 0, SMILES [*]/C=C(C)/C=C/C=C(C)/C=C/C1=C(C)CCCC1(C)C
- Acceptor (MNXM8975; keggC:C00028)

The same reaction in each source database:
- KEGG: Carotenoid beta-end group + 2 Acceptor <=> Carotenoid chi-end group + 2 Reduced acceptor

Names: carotenoid beta-ring:acceptor oxidoreductase/methyltranferase (chi-ring forming); carotenoid chi-ring synthase
EC numbers: 1.3.99.40 (carotenoid chi-ring synthase)
Source identifiers: KEGG R12116
MetaNetX MNXR163653
